Relations of Homo sapiens CACNB2 in PhosphoSitePlus, through Pathway Commons

CACNB2 has its phosphorylation controlled by CAMK2D [PMID 20194790].